5-androstene-3,7,17-triol
organism not stated, Comparative Toxicogenomics Database, MeSH C108492

Interactions in context:
- HSD11B1 protein results in increased chemical synthesis of 5-androstene-3,7,17-triol (PMID 22384159)
